PLC-gamma (Phosphlipase C-gamma)
Signalling relations curated in SPIKE. Organism: Homo sapiens.

Family with members: PLCG2, PLCG1
Upstream: FGFR activates (+) PLC-gamma by physical interaction [Krawczyk 2011, PMID 21918248]
Upstream: EGFR activates (+) PLC-gamma by physical interaction [Krawczyk 2011, PMID 21918248]
Upstream: PDGFR activates (+) PLC-gamma by physical interaction [Krawczyk 2011, PMID 21918248]
Upstream: MET activates (+) PLC-gamma by physical interaction [Machide 2000, PMID 10896658]
Upstream: KIT activates (+) PLC-gamma by physical interaction [Roskoski 2005, PMID 16129412]